Eldr mouse PMID:36868238
Organism: Mus musculus
Type: Gene Ontology causal activity model

Activities:
1. activity of Eldr [mutant phenotype: PMID 36868238]
   is causally upstream of or within step 2 (cellular senescence) [mutant phenotype: PMID 36868238]
2. cellular senescence
   occurs in: chondrocyte [PMID 36868238]
3. activity of Eldr [mutant phenotype: PMID 36868238]
   is causally upstream of or within step 4 (protein modification process) [mutant phenotype: PMID 36868238]
4. protein modification process
   input: histone [PMID 36868238]
5. activity of Eldr [mutant phenotype: PMID 36868238]
   is causally upstream of or within smoothened signaling pathway [mutant phenotype: PMID 36868238]
Other statements:
- Eldr (part of ribonucleoprotein complex) [direct assay: PMID 36868238]

Gene products: Eldr